Causal activity model. Organism: Mus musculus.

1. protein-macromolecule adaptor activity, enabled by Mims2 [direct assay: PMID 30366982]
   input: Ppox [PMID 30366982]; Fech [PMID 30366982]
   occurs in: mitochondrial inner membrane (part of erythroid lineage cell) [PMID 30366982]
   part of: positive regulation of heme biosynthetic process [PMID 30366982]
   directly positively regulates (+) step 2 (Ppox protoporphyrinogen oxidase activity, oxygen as acceptor) [direct assay: PMID 30366982]; step 3 (Fech protoporphyrin ferrochelatase activity) [direct assay: PMID 30366982]

2. protoporphyrinogen oxidase activity, oxygen as acceptor, enabled by Ppox [direct assay: PMID 3346226]
   protoporphyrinogen(2-) => protoporphyrin(2-) [PMID 3346226]
   occurs in: mitochondrial inner membrane (part of erythroid lineage cell) [PMID 3346226]
   part of: heme biosynthetic process [PMID 3346226]

3. protoporphyrin ferrochelatase activity, enabled by Fech [direct assay: PMID 27599036]
   protoporphyrin(2-) + iron(2+) => ferroheme b(2-) [PMID 27599036]
   occurs in: mitochondrial inner membrane (part of erythroid lineage cell) [PMID 27599036]
   part of: heme biosynthetic process [PMID 27599036]

Gene products: Fech, Mims2, Ppox

Model: Regulation of Heme biosynthesis by MIMS2. (Mouse)